SynGO synapse annotation of Dmd
GO-CAM causal activity model. Organism: Mus musculus.
Rationale: Dp71 is a short product of Dystrophin (gene symbol DMD). Figure 3 and 5: HA-Dp71 colocalises with Gephyrin (GPHN), an inhibitory postsynapse marker, in the hippocampal dentate gyrus (DG) granular layer of the transgenic (TG) mouse brain section (Fig. 3) and cultured hippocampal neurons (Fig. 5). Authors write: "Taken together, HA-Dp71 was exclusively localized to inhibitory postsynapses in the cultured hippocampal neurons." WT vs HA-Dp71 control for HA-antibody specificity in Figure 2. Supplementary Figure 6a: "In agreement with all above results, HA-Dp71 puncta were adjacent to GABAergic presynaptic terminals labelled by GAD67" The gephyrin staining had cross reactivity with the nucleus in Figures 3 and 4, on which authors noted: "Arrows indicate strong cross-reactions against nuclear component revealed by anti-Gephyrin antibody which should be ignored". This brings the specificity of the gephyrin antibody into question. However, taken together with the presented co-localization with VGAT (Fig. 5c) and GAD67 (Fig. S6a), localization of Dp71 (DMD) to the postsynapse is likely.. Experimental description: From M&M: Transgenic mousemodel: "Briefly, the crRNA guiding sequence for the intron 62 of dystrophin (Dmd) was designed as follows: 5'-GTGTTCCCTCATGGTTGTAA-3'. (...) For generating HA-tag-insertion mice, the recombinant Cas9 protein (50 ng/mL, New England Biolabs, MA, USA), crRNA (1.22 mol/μL), tracrRNA (1.22 mol/μL), and single strand oligonucleotide (100 ng/μL: 5'-GTCCGCCCCTCACTGCCTGTGAAACCCTTACAACCATGTACCCATACGATGTTCCAGATTACGCTATGAGGGAACACCTCAAAGGGTAAGTGGAT-3') were coinjected into the cytoplasm of pronuclear stage eggs from B6D2F1 mice." Cultured neurons from transgenic mouse model: "Cultured hippocampal neurons and cultured non-neuronal glial cells were prepared from homozygous HA-Dp71-transgenic mouse embryos (Embryonic day-18) or postnatal day-0 pups as described previously [33]." Antibodies: HA-tag, C29F4, #3724, Rabbit, Cell Signaling Technology 2000(WB), 800(IF), Dp71 was tagged with HA, authors note: "it is impossible to distinguish expressions of different Dp71 isoforms immunohistochemically by tag detection in the transgenic mouse tissues, because the HA-tag was inserted at the N-terminus of Dp71 sequence. Thus, we herein characterized spatial expressions of Pan-Dp71 in the adult mouse brains and primary cultured cells."

Annotated activities:
1. activity of Dmd [cell-based assay, confocal microscopy, immunodetection assay, knockout: PMID 35098363]
   occurs in: postsynapse (part of GABA-ergic synapse (part of hippocampal formation)) [PMID 35098363]

Gene products: Dmd